Organism: Homo sapiens
Source: scConnect, family

Members (24):
GJA1, GJA10, GJA3, GJA4, GJA5, GJA8, GJA9, GJB1, GJB2, GJB3, GJB4, GJB5, GJB6, GJB7, GJC1, GJC2, GJC3, GJD2, GJD3, GJD4, GJE1, PANX1, PANX2, PANX3

Category: Connexins and Pannexins